COPS6: innate immunity interactions
Curated in InnateDB. Organism: Homo sapiens.

COPS5 interacts with COPS6 (physical association). affinity chromatography technology, PMID 19615732; affinity chromatography technology, PMID 18850735; anti tag coimmunoprecipitation, PMID 20399188; affinity chromatography technology, PMID 21145461; affinity chromatography technology, PMID 19295130; affinity chromatography technology, PMID 21625211; anti tag coimmunoprecipitation, epithelial cell, embryonic kidney cell line, PMID 21145461
COPS6 interacts with CUL1 (physical association). affinity chromatography technology, PMID 19615732; affinity chromatography technology, PMID 21145461; affinity chromatography technology, PMID 22474075; affinity chromatography technology, PMID 19295130; anti tag coimmunoprecipitation, epithelial cell, embryonic kidney cell line, PMID 21145461
COPS6 interacts with CUL4A (physical association). affinity chromatography technology, PMID 16964240; affinity chromatography technology, PMID 19615732; affinity chromatography technology, PMID 22474075; affinity chromatography technology, PMID 21145461; affinity chromatography technology, PMID 18606781; affinity chromatography technology, PMID 17079684; affinity chromatography technology, PMID 19295130; anti tag coimmunoprecipitation, epithelial cell, embryonic kidney cell line, PMID 21145461
COPS6 interacts with CUL4B (physical association). affinity chromatography technology, PMID 19615732; affinity chromatography technology, PMID 21145461; affinity chromatography technology, PMID 19295130; anti tag coimmunoprecipitation, epithelial cell, embryonic kidney cell line, PMID 21145461
COPS6 interacts with CUL5 (physical association). affinity chromatography technology, PMID 19615732; affinity chromatography technology, PMID 21145461; affinity chromatography technology, PMID 19295130; anti tag coimmunoprecipitation, epithelial cell, embryonic kidney cell line, PMID 21145461
COPS6 physically interacts with NOD2 (physical interaction). anti tag coimmunoprecipitation, epithelial cell, cervical cancer cell line, PMID 17337451
COPS6 physically interacts with NR3C1 (physical interaction). affinity chromatography technology, PMID 12237292
CUL2 interacts with COPS6 (physical association). affinity chromatography technology, PMID 19615732; affinity chromatography technology, PMID 21145461; affinity chromatography technology, PMID 19295130; anti tag coimmunoprecipitation, epithelial cell, embryonic kidney cell line, PMID 21145461
CUL3 interacts with COPS6 (physical association). affinity chromatography technology, PMID 19615732; affinity chromatography technology, PMID 21145461; affinity chromatography technology, PMID 19295130; anti tag coimmunoprecipitation, epithelial cell, embryonic kidney cell line, PMID 21145461
Cleavage reaction involving COPS6 and CASP3 (cleavage; COPS6 as enzyme target, CASP3 as enzyme). cleavage reaction, PMID 17337451
Cleavage reaction involving COPS6 and CASP6 (cleavage; COPS6 as enzyme target, CASP6 as enzyme). cleavage reaction, PMID 17337451
Cleavage reaction involving COPS6 and CASP7 (cleavage; COPS6 as enzyme target, CASP7 as enzyme). cleavage reaction, PMID 17337451
Cleavage reaction involving COPS6 and CASP8 (cleavage; COPS6 as enzyme target, CASP8 as enzyme). cleavage reaction, PMID 17337451
Complex of 8 interactors (physical association). chromatography technology, myeloblast, promyelocytic leukemia cell line, PMID 9535219
Complex of 9 interactors (physical association). anti tag coimmunoprecipitation, epithelial cell, embryonic kidney cell line, PMID 21903422
NEDD8 interacts with COPS6 (physical association). affinity chromatography technology, PMID 19615732; affinity chromatography technology, PMID 21145461; affinity chromatography technology, PMID 16503656; anti tag coimmunoprecipitation, epithelial cell, embryonic kidney cell line, PMID 21145461; affinity chromatography technology, PMID 24654937
NOD1 physically interacts with COPS6 (physical interaction). anti tag coimmunoprecipitation, kidney cell line, PMID 17337451